Biosynthesis of myxochromide S in Stigmatella aurantiaca Sg a15

Organism: Stigmatella aurantiaca Sg a15 (NCBI taxon 675526)
Biosynthetic class: NRPS, Type I (thioesterases mchC (Type I); release by macrolactonization); PKS, Iterative type I
Locus: KX622600.1
Annotation: completeness complete, quality questionable.

Compounds
myxochromide S: C38H54N6O8, 722.4003 Da; SMILES CC(C[C@@H]1NC([C@@H](N(C)C(=O)/C=C/C=C/C=C/C=C/C=C/C=C/C=C/C)[C@@H](C)OC(=O)[C@H](CCC(=O)N)NC([C@H](C)NC(=O)[C@H](C)NC1=O)=O)=O)C; structure evidence: Mass spectrometry

Genes, in cluster order
APZ78828.1 (518 aa, + strand): uncharacterized protein
APZ78829.1 (214 aa, - strand): TetR family transcriptional regulator. predicted role: regulatory
APZ78830.1 (273 aa, + strand): 3-oxoadipate enol-lactonase. predicted role: biosynthetic, additional; domains PF00561, Abhydrolase_6
APZ78831.1 (333 aa, + strand): PHB depolymerase esterase. predicted role: biosynthetic, additional; domains Peptidase_S9
mchA (APZ78832.1; 2164 aa, + strand): polyketide synthase. predicted role: biosynthetic; domain order PKS_KS(Hybrid-KS) - PKS_AT - PKS_DH - PKS_ER - PKS_KR - PKS_PP
mchB (APZ78833.1; 3060 aa, + strand): nonribosomal peptide synthetase. predicted role: biosynthetic; domain order Condensation_LCL - AMP-binding - nMT - PCP - Condensation_LCL - AMP-binding - PCP - Epimerization - TIGR01720
mchC (APZ78834.1; 4469 aa, + strand): nonribosomal peptide synthetase. predicted role: biosynthetic; domain order NRPS-COM_Nterm - Condensation_DCL - AMP-binding - PCP - Condensation_LCL - AMP-binding - PCP - Condensation_LCL - AMP-binding - PCP - Condensation_LCL - AMP-binding - PCP - Thioesterase
mchD (APZ78835.1; 160 aa, + strand): membrane protein
APZ78836.1 (210 aa, + strand): glutathione S-transferase. predicted role: biosynthetic, additional; domains GST_N_3
APZ78837.1 (122 aa, + strand): uncharacterized protein
APZ78838.1 (375 aa, - strand): protein kinase. predicted role: regulatory; domains Pkinase
APZ78839.1 (577 aa, - strand): protein kinase. predicted role: regulatory; domains Pkinase, APH

Assembly line
Module 1 on mchA (PKS modular): ketosynthase - acyltransferase - dehydratase - enoylreductase - ketoreductase - ACP. iterative
Module 2 on mchB (NRPS type1): condensation (LCL) - adenylation selecting threonine [Sequence-based prediction] - methyltransferase
Module 3 on mchB (NRPS type1): condensation (LCL) - adenylation selecting leucine [Sequence-based prediction] - epimerase
Module 4 on mchC (NRPS type1): condensation (DCL) - adenylation selecting alanine [Sequence-based prediction]
Module 6 on mchC (NRPS type1): condensation (LCL) - adenylation selecting alanine [Sequence-based prediction]
Module 7 on mchC (NRPS type1): condensation (LCL) - adenylation selecting glutamine [Sequence-based prediction]

References: PMID 28128551